O-GlcNAcylation of GSDMD by OGT inhibits the non-canonical inflammasome assembly (Human)
GO-CAM causal activity model. Organism: Homo sapiens.

Steps, upstream to downstream:
1. protein O-acetylglucosaminyltransferase activity, enabled by OGT [direct assay: PMID 37962578]
   input: GSDMD [PMID 37962578]
   part of: negative regulation of non-canonical inflammasome complex assembly [PMID 37962578]
   removes input for (-) step 2 (CASP4 cysteine-type endopeptidase activity) [direct assay: PMID 37962578]
2. cysteine-type endopeptidase activity, enabled by CASP4 [direct assay: PMID 26375003]
   input: GSDMD [PMID 26375003]
   occurs in: cytosol [PMID 23661706]
   part of: protein maturation (part of non-canonical inflammasome complex assembly) [PMID 25119034]
   directly positively regulates (+) step 3 (GSDMD phosphatidylinositol-4,5-bisphosphate binding) [direct assay: PMID 26375003]
3. phosphatidylinositol-4,5-bisphosphate binding, enabled by GSDMD [direct assay: PMID 27281216]
   occurs in: plasma membrane [PMID 32109412]
   part of: pyroptotic inflammatory response [PMID 32109412]
   directly positively regulates (+) step 4 (GSDMD wide pore channel activity) [direct assay: PMID 27281216]
4. wide pore channel activity, enabled by GSDMD [direct assay: PMID 33883744]
   occurs in: plasma membrane [PMID 33883744]
   part of: pyroptotic inflammatory response [PMID 33883744]

Gene products: CASP4, GSDMD, OGT